Organism: Homo sapiens

Complexes listed under this subunit:
[this subunit] x8 [PDB; PDB:8gmr, PDB:8gmp, PDB:8s90, PDB:8s8z]

Subunit: CALHM1